Pathway figure: Illustration of the complement activation pathway with annotations for quantified glomerular proteins in progressive versus non-progressive IgAN patients
Paper: Glomerular abundance of complement proteins characterized by proteomic analysis of laser-captured microdissected glomeruli associates with progressive disease in IgA nephropathy. Teodora Ioana Flavia Paunas, et al. Clin Proteomics. 2017;14:30. PMC5557313, F1
Text mining of the figure suggests these Homo sapiens genes: CRP, C1S, CR1, C2, C4B, C3, CFHR3, CFHR1, CFHR2, CFHR5, C6, C7, VTN, C9, CD59

Caption: Illustration of the complement activation pathway with annotations for quantified glomerular proteins in progressive versus non-progressive IgAN patients. C1INH, plasma protease C1 inhibitor; C4BP, C4b-binding protein; CR1, Complement receptor type 1; FB, factor B; MASP, mannose-associated serine protease. All other abbreviations are names of the complement components or subcomponents
